MNXR102951: Phospholipid: diacylglycerol acyltransferase (18:1(9Z))

Reaction: 1,2-Diacyl-sn-glycerol (1-(9Z)-octadecenoyl,2-(11Z)-octadecenoyl, 18:1(9Z)/18:1(11Z)) + 1-hexadecanoyl,2-(9Z)-octadecenoyl-sn-glycerol 3-phosphate = 1-hexadecanoyl-sn-glycero-3-phosphate + TG(18:1(9Z)/18:1(11Z)/18:1(9Z))[iso3]
Not balanced or not checked.

The same reaction in each source database:
- BiGG PLDAGAT1819Z18111Z1819Z1 (Phospholipid: diacylglycerol acyltransferase (18:1(9Z))): 1-hexadecanoyl-sn-glycerol 3-phosphate + Triacylglycerol (18:1(9Z)/18:1(11Z)/18:1(9Z)) = 1,2-Diacyl-sn-glycerol (1-(9Z)-octadecenoyl,2-(11Z)-octadecenoyl, 18:1(9Z)/18:1(11Z)) + 1-hexadecanoyl,2-(9Z)-octadecenoyl-sn-glycerol 3-phosphate
